Pathway figure: Inhibitors targeting mycolic acid biosynthesis
Paper: Mycobacterial cell wall biosynthesis: a multifaceted antibiotic target. KATHERINE A. ABRAHAMS, et al. Parasitology. 2018 Feb;145(2):116-133. PMC5964476, F5
Automatic matches of the figure's words to Mus musculus gene names (unchecked): Tlm, oh, Fas, Inha

Caption: Inhibitors targeting mycolic acid biosynthesis. The enzymes involved in the mycolic acid biosynthetic pathway are presented. Reported inhibitors are shown in red. ‘R’ represents an acyl chain of varying carbon units in length.
